Caption: Comparison of reference vanillin biosynthetic pathway of P. fluorescens with reconstructed pathway of A. niger. Values in parentheses showed protein sequence similarity and BLAST E-value.
Paper: Metabolic pathway reconstruction of eugenol to vanillin bioconversion in Aspergillus niger. Suchita Srivastava, et al. Bioinformation. 2010;4(7):320-325. PMC2957766, F2
Pathway figure: Comparison of reference vanillin biosynthetic pathway of P
